Target: RAB6C
Organism: Homo sapiens
Identifier: Q9H0N0
Protein name: Ras-related protein Rab-6C

Regulation collected from pathway and interaction resources:
KIF1C (Kinesin-like protein KIF1C) activates RAB6C [SIGNOR; PMID 20360680]

Intercellular roles and location: intracellular